A human signalling or metabolic network element (an asterisk marks a variant)

[Definition]
BNLF2A -| TAP1/2

[Steps]
(1) BNLF2A inhibits TAP1/2 (TAP1, TAP2).

[Perturbants]
- K22974 (BNLF2A)  BNLF2A; EBV protein BNLF2a

[Genes]
- TAP1; transporter 1, ATP binding cassette subfamily B member (GeneID 6890)
- TAP2; transporter 2, ATP binding cassette subfamily B member (GeneID 6891)

The network described above: EBV BNLF2a to antigen processing and presentation by MHC class I molecules
KEGG network element N00479, Homo sapiens
Type: Pathogen

[Network maps]
- Epstein-Barr virus (EBV) (nt06165)

[Pathways]
- Epstein-Barr virus infection (hsa05169)

[Diseases]
- Burkitt lymphoma (H00008)
- Hodgkin lymphoma (H00007)
- Nasopharyngeal cancer (H00054)

[References]
- Hansen TH and Bouvier M. MHC class I antigen presentation: learning from viral evasion strategies. Nat Rev Immunol 9:503-13 (2009) doi:10.1038/nri2575
- Horst D et al. Specific targeting of the EBV lytic phase protein BNLF2a to the transporter associated with antigen processing results in impairment of HLA class I-restricted antigen presentation. J Immunol 182:2313-24 (2009) doi:10.4049/jimmunol.0803218
